Category: EBF1
Organism: Homo sapiens
Source: Lambert2018, binding domain

Members (4):
1. EBF1, EBF2, EBF3, EBF4